RHEA:30663: hapalindole H synthase

Enzyme classification: EC 5.5.1.31, hapalindole H synthase
Equation: 3-geranyl-3-[(Z)-2-isocyanoethenyl]-1H-indole = hapalindole H
Left side:
- 3-geranyl-3-[(Z)-2-isocyanoethenyl]-1H-indole [3-geranyl-3-[(Z)-2-isocyanovinyl]-3H-indole]: CHEBI:140439; formula C21H24N2, charge 0; SMILES [C-]#[N+]/C=C\C1(C/C=C(\C)CCC=C(C)C)C=Nc2ccccc21
Right side:
- hapalindole H: CHEBI:140440; formula C21H24N2, charge 0; SMILES [C-]#[N+][C@@H]1[C@H]2c3c[nH]c4cccc(c34)C(C)(C)[C@@H]2CC[C@]1(C)C=C
Reaction SMILES (left to right): [C-]#[N+]/C=C\C1(C/C=C(\C)CCC=C(C)C)C=NC2=CC=CC=C21>>[H][C@@]12CC[C@](C)(C=C)[C@H]([N+]#[C-])[C@@]1([H])C1=CNC3=C1C(=CC=C3)C2(C)C
Status: approved, chemically balanced.
Cross-references: MetaCyc RXN-19281; KEGG R12004

Literature: PMID:28288107
